MNXR173890: (+)-thujan-3-ol:NAD+ oxidoreductase

Reaction: NADH + H(+) + (+)-thujan-3-one = (+)-thujan-3-ol + NAD(+)
Mass and charge balanced.
Compounds:
- NADH (MNXM10; chebi:57945), C21H27N7O14P2, charge -2, SMILES NC(=O)C1=CN([C@@H]2O[C@H](COP(=O)([O-])OP(=O)([O-])OC[C@H]3O[C@@H](N4C=NC5=C4N=CN=C5N)[C@H](O)[C@@H]3O)[C@@H](O)[C@H]2O)C=CC1
- H(+) (MNXM1; mnx:PROTON), H, charge 1, SMILES [H+]
- (+)-thujan-3-one (MNXM741734; metacycM:CPD-13996), C10H16O, charge 0, SMILES CC(C)[C@]12CC(=O)[C@@H](C)[C@@H]1C2
- (+)-thujan-3-ol (MNXM733875; metacycM:CPD-13995), C10H18O, charge 0, SMILES CC(C)[C@]12C[C@H](O)[C@@H](C)[C@@H]1C2
- NAD(+) (MNXM8; chebi:57540), C21H26N7O14P2, charge -1, SMILES NC(=O)C1=CC=C[N+]([C@@H]2O[C@H](COP(=O)([O-])OP(=O)([O-])OC[C@H]3O[C@@H](N4C=NC5=C4N=CN=C5N)[C@H](O)[C@@H]3O)[C@@H](O)[C@H]2O)=C1
EC numbers: 1.1.1.323 ((+)-thujan-3-ol dehydrogenase)

The same reaction in each source database:
- ModelSEED rxn16832 ((+)-thujan-3-ol:NAD+ oxidoreductase; (+)-thujan-3-ol dehydrogenase; R09986): NAD + (+)-Thujan-3-ol = NADH + H+ + (+)-Thujan-3-one
